hsa-miR-6746-3p
Homo sapiens, miRTarBase

Content: experimentally tested microRNA to target interactions; genes are those of the organism named

Weak evidence from HITS-CLIP, PMID 19536157 (1):
METTL21A

Weak evidence from HITS-CLIP, PMID 23313552 (1):
- C1orf50 (chromosome 1 open reading frame 50)

Weak evidence from HITS-CLIP, PMID 23706177 (1):
- MSANTD1 (Myb/SANT DNA binding domain containing 1)

Weak evidence from HITS-CLIP, PMID 23824327 (5):
CHD4 CNTROB SECTM1 TSPYL1 TXNL1

Weak evidence from PAR-CLIP, PMID 20371350 (2):
LETMD1 RADIL

Weak evidence from PAR-CLIP, PMID 22012620 (1):
KMT2C

Weak evidence from PAR-CLIP, PMID 22100165 (1):
- SLC1A5 (solute carrier family 1 member 5)

Weak evidence from PAR-CLIP, PMID 23446348 (8):
LAMP2, NT5C2, TRUB2, SLC16A10, DRAXIN, CLDN19, ITPK1, PBLD

Weak evidence from PAR-CLIP, PMID 23592263 (4):
- XRCC3 (X-ray repair cross complementing 3)
- SLC35F6 (solute carrier family 35 member F6)
- IRX2-DT (IRX2 divergent transcript)
- MLLT1 (MLLT1 super elongation complex subunit)

Weak evidence from PAR-CLIP, PMID 23708386 (1):
ZNRF1

Weak evidence from PAR-CLIP, PMID 26701625 (3):
DHTKD1, FSCN1, ISL2

Weak evidence from PAR-CLIP, PMID 27292025 (1):
NDEL1
